Source: MetaCyc pathway diagram

Processes:
1. a (3Z)-alk-3-enoyl-CoA <=> a (2E)-alk-2-enoyl-CoA
   catalysed by: FadB; delta-3, delta2-enoyl-CoA isomerase; FadJ; multifunctional protein MFP III; ECI2 [peroxisome]; multifunctional protein MFP II [glyoxysome]; FadB (inhibited by tris-hydrochloride, iodoacetamide, N-ethylmaleimide); Δ3-Δ2 -enoyl-CoA isomerase; MFP a [peroxisome]

The pathway described above is: fatty acid β-oxidation III (unsaturated, odd number)

Identifier: PWY-5137
